Relations of Homo sapiens ASF1A in Comparative Toxicogenomics Database, through Pathway Commons
This database curates links between chemicals and genes. Its gene-to-gene pairs are inferred by rule, often only because both genes are linked to the same chemical, so the cited papers may not show a direct effect.

ASF1A has its expression controlled by NOG [PMID 27188386]; TP53 [PMID 19946333].
ASF1A is affected by (-)-epigallocatechin 3-gallate [PMID 22079256]; 3-methyl-3H-imidazo[4,5-f]quinolin-2-amine [PMID 26198647]; 4-nitro-1,2-phenylenediamine [PMID 26198647]; Ethyl acrylate [PMID 26198647]; FR900359 [PMID 37730182]; Lactic Acid [PMID 30851411]; N(alpha)-methyl-L-tryptophan [PMID 31054353]; N-nitrosodimethylamine [PMID 26198647]; S-(1,2-dichlorovinyl)-L-cysteine [PMID 35811015]; Silver [PMID 26014281]; aflatoxin B1 [PMID 27153756]; benzo[a]pyrene [PMID 20106945, 21632981, 22228805, 22316170, 26238291]; benzo[a]pyrene diol epoxide I [PMID 19150397, 20018196]; bisphenol A [PMID 20678512, 25181051, 30903817, 31601247]; butanal [PMID 26079696]; cadmium atom [PMID 35301059]; caffeine [PMID 35688186]; chlorambucil [PMID 26198647]; chromium(6+) [PMID 30690063]; copper(II) sulfate [PMID 19549813]; crocidolite asbestos [PMID 17331233]; cyclosporin A [PMID 20106945]; dicrotophos [PMID 28302478]; diethylstilbestrol [PMID 26198647]; dorsomorphin [PMID 27188386].
ASF1A is affected by doxorubicin [PMID 29803840]; fulvestrant [PMID 31601247]; hydrogen peroxide [PMID 23410634]; ivermectin [PMID 32959892]; lead diacetate [PMID 22839698]; menadione [PMID 23410634]; mercury dibromide [PMID 26272509, 27188386]; methylmercury chloride [PMID 28001369]; methylparaben [PMID 31745603]; p-chloromercuribenzoic acid [PMID 26272509, 27188386]; para-Cresidine [PMID 26198647]; perfluorooctane-1-sulfonic acid [PMID 25812627]; perfluorooctanoic acid [PMID 25812627]; phenylmercury acetate [PMID 26272509, 27188386]; phorbol 13-acetate 12-myristate [PMID 26198647]; piroxicam [PMID 21858171]; potassium chromate [PMID 22079256, 22714537]; sulforaphane [PMID 31838189]; sunitinib [PMID 31533062]; temozolomide [PMID 31758290]; tert-butyl hydroperoxide [PMID 23410634]; thimerosal [PMID 27188386]; valproic acid [PMID 23179753, 25979313, 29154799]; zinc protoporphyrin [PMID 22839698].